The Mitochondrial Cholesterol/Porphyrin/5-aminolevulinic acid Uptake Translocator Protein (TSPO) Family (TC 9.A.24)
============================================================

Transporter Classification Database family. Class 9: Incompletely Characterized Transport Systems; subclass 9.A: Recognized transporters of unknown biochemical mechanism. 31 transport systems.

9.A.24.1.1  The peripheral benzodiazepine receptor (PBR or TSPO1) can bind isoquinoline carboxamides (Riond et al. 1991) and integrates into the mitochondrial outer membrane (MOM) through five hydrophobic TMSs. The protein has 7 TMSs in a probable 2 + 1 + 4 TMS arrangement. It is a mitochondrial cholesterol and porphyrin uptake transporter (Jaremko et al. 2014; Taylor et al. 2014) but is also part of the mitochondrial permeability transition pore (MPTP) which includes cyclophilin D, VDAC (TC#1.B.8) and the adenine nucleotide translocator (Austin et al. 2013). The 3-d structure has been determined at 2.4 Å resolution bound to its high affinity ligand, PK11195 which causes the otherwise loose 5 helix bundle to form a tight bundle with a hydrophobic pocket for PK11195 (Jaremko et al. 2014). It is upregulated in glial cells during neuroinflammation in Alzheimer's disease (Asih et al. 2022). The common A147T polymorphism compromises ligand binding and has been linked to increased risk of neuropsychiatric disorders, possibly by reducing TSPO protein stability. WT TSPO binds 30 partners, yet A147T TSPO binds only 23, one of which is 14-3-3 theta (YWHAQ) (TC# 8.A.98.1.9) (Asih et al. 2022). Translocator protein 18 kDa (TSPO) is a promising molecular target for image-guided surgery of solid cancers (Wongso et al. 2024). It transports heme as well as cholesterol and porphorins. TSPO deficiency is accompanied by reduced expression of the voltage-dependent anion channel (VDAC). A reduced TSPO and VDAC expression is observed in cells derived from patients suffering from major depressive disorder (MDD). The modulatory function of TSPO and the similar functional phenotype of cells derived from patients with depression, TSPO plays a rolein the etiology or pathology of MDD. Thus, a general impairment of mitochondrial function in TSPO knockout (KO) cells has multiple functions (Bader et al. 2024).
Example: PBR of Homo sapiens (Q6ICF9) [Animals]
Substrates: cholesterol, porphyrin
Protein: TSPO (Q6ICF9) - Translocator protein - Homo sapiens (Human) - 4 TMS - Mitochondrion membrane / Multi-pass membrane protein
PMIDs: 1847678, 7721091, 16189298, 15461802, 10591208, 15489334, 9915832, 16822554, 17143515, 20600583, 11215759, 11304832
Pfam: PF03073

9.A.24.1.2  The outer membrane tryptophan-rich sensory protein (TspO) of the TSPO/MBR family of 159 aas and 5 TMSs (Yeliseev et al. 1997; Yeliseev and Kaplan 1999). The 10 Å cryo electron microscopy structure is known (Korkhov et al. 2010) as are 1.8, 2.4 and 2.5 Å structures solved by x-ray crystallography (Li et al. 2015). Crystals obtained in the lipidic cubic phase reveal the binding site of an endogenous porphyrin ligand. The three crystal structures reveal a dimer, providing insights into the controversial physiological role of TSPO and how a mutation in the human homologue causes psychiatric disorders and reduced pregnenolone production (Li et al. 2015).
Example: TspO of Rhodobacter spheroides [Proteobacteria]
Substrates: cholesterol, porphyrin
Protein: tspO (Q3J192) - TspO and MBR related proteins - Rhodobacter sphaeroides (strain ATCC 17023 / 2.4.1 / NCIB 8253 / DSM 158) - 5 TMS
Structures: 4uc1, 4uc2, 4uc3

9.A.24.1.3  The Endoplasmic reticulum/Golgi TSPO protein is mainly detected in dry seeds, but can be induced in vegetative tissues by osmotic or salt stress or abscisic acid (ABA) treatment (Guillaumot et al. 2009).
Example: TSPO of Arabidopsis thaliana [Plants]
Substrates: cholesterol, porphyrin
Protein: TSPO (O82245) - Translocator protein homolog - Arabidopsis thaliana (Mouse-ear cress) - 4 TMS - Endoplasmic reticulum membrane / Multi-pass membrane protein

9.A.24.1.4  Cyanobacteria
Example: TspO of Nostoc sp.
Substrates: cholesterol, porphyrin
Protein: K9QU16 - Tryptophan-rich sensory protein - Nostoc sp. (strain ATCC 29411 / PCC 7524) - 5 TMS

9.A.24.1.5  TspO/MBR family protein of 186 aas and 5 TMSs
Example: TspO/MBR family protein of Acanthamoeba castellanii [Protozoa]
Substrates: cholesterol, porphyrin
Protein: ACA1_055420 (L8H8I3) - TspO/MBR family protein - Acanthamoeba castellanii str. Neff - 4 TMS

9.A.24.1.6  Bacteroidetes
Example: TspO of Niastella koreensis
Substrates: cholesterol, porphyrin
Protein: G8T983 - TspO/MBR family protein - Niastella koreensis (strain DSM 17620 / KACC 11465 / GR20-10) - 3 TMS

9.A.24.1.7  TspO of 159 aas and 5 TM
Example: TspO of Lactococcus lactis [Firmicutes]
Substrates: cholesterol, porphyrin
Protein: Q02YV9 - Tryptophan-rich sensory protein - Lactococcus lactis subsp. cremoris (strain SK11) - 5 TMS

9.A.24.1.8  Peripheral-type benzodiazepine receptor of 188 aas and 4 or 5 TMSs.
Example: Peripheral-type benzodiazepine receptor of Zea mays [Plants]
Protein: LOC100280949 (B6SQ48) - Peripheral-type benzodiazepine receptor - Zea mays (Maize) - 4 TMS

9.A.24.1.9  TspO homologue of 193 aas and 4 or 5 TMSs.
Example: TspO of Oryza sativa [Plants]
Substrates: cholesterol, porphyrin
Protein: B7F8G3 - Os05g0151200 protein - Oryza sativa subsp. japonica (Rice) - 4 TMS

9.A.24.1.10  Uncharacterized protein of 171 aas and 5 TMSs
Example: UP of Loa loa (Eye worm) (Filaria loa) [Animals]
Protein: E1FXE2 - Uncharacterized protein - Loa loa (Eye worm) - 5 TMS

9.A.24.1.11  TspO protein of 141 aas and 4-5 TMSs
Example: TspO of Phaeocystis globosa virus [Viruses]
Substrates: cholesterol, porphyrin
Protein: R4TUU6 - TspO/MBR family protein - Phaeocystis globosa virus - 4 TMS

9.A.24.1.12  TspO-like; MBR-like protein of 163 aas and 4 TMSs in a 1 + 3 TMS arrangement.
Example: TspO-like protein of Galdieria sulfuraria [Red algae]
Substrates: cholesterol, porphyrin
Protein: Gasu_05820 (M2Y7W1) - TspO and MBR like protein - Galdieria sulphuraria (Red alga) - 3 TMS

9.A.24.1.13  TspO/MBR family member of 151 aas and 5 TMSs. The crystal structure has been determined at 1.7 Å resolution (Guo et al. 2015). The protein was solved in complex with the benzodiazepine-like inhibitor, PK11195. TspO-mediated protoporphyrin IX (PpIX) reactions were also described, including catalytic degradation to a previously undescribed heme derivative. Structure-inspired mutations allowed the investigation of the reaction mechanisms, showing that TSPOs from Xenopus and man have similar PpIX-directed activities. Although TSPOs have been regarded as transporters, the catalytic activity in PpIX degradation suggests physiological importance for TSPOs in protection against oxidative stress (Guo et al. 2015).
Example: TspO of Bacillus cereus [Firmicutes]
Substrates: cholesterol, porphyrin
Protein: Q735G9 - TspO/MBR family protein - Bacillus cereus (strain ATCC 10987) - 5 TMS

9.A.24.1.14  Uncharacterized protein of 134 aas and 4 TMSs (Hug et al. 2016).
Example: UP of Candidatus Peribacter riflensis
Protein: ALM14250 - ALM14250.1 tryptophan-rich sensory protein - Candidatus Peribacter riflensis - 4 TMS

9.A.24.1.15  Uncharacterized protein of 161 aas and 4 TMSs.
Example: UP of Luteimonas mephitis
Protein: WP_027079585 - WP_027079585.1 tryptophan-rich sensory protein - Luteimonas mephitis - 5 TMS

9.A.24.1.16  Tryptophan-rich sensory protein. TSPO, of 167 aas and 5 TMSs
Example: TSPO of Halococcus sediminicola
Protein: WP_049997940.1 - tryptophan-rich sensory protein - Halococcus sediminicola - 5 TMS

9.A.24.1.17  TSPO2 of 170 aas and 5 TMSs in a 1 + 4 TMS arrangement. 5-Aminolevulinic acid (ALA) is the first precursor of heme biosynthesis pathway. The exogenous addition of ALA to cells leads to protoporphyrin IX (PPIX) accumulation. Several types of ALA transporters have been described depending on the cell type, but there was no clear entry pathway for erythroid cells. The 18 kDa translocator protein (TSPO) has been proposed to be involved in the transport of porphyrins and heme analogs, but ALA-induced PPIX accumulation in erythroleukemia cells (UT-7 and K562) was impaired by PK 11195, a competitive inhibitor of both transmembrane proteins TSPO (1 and 2). PK 11195 did not modify the activity of the enzymes of heme biosynthesis, suggesting that ALA entry at the plasma membrane is the limiting factor. In contrast, porphobilinogen (PBG)-induced PPIX accumulation was not affected by PK 11195, suggesting that plasma membrane TSPO2 is a selective transporter of ALA. Overexpression of TSPO2 at the plasma membrane of erythroleukemia cells increased ALA-induced PPIX accumulation, confirming the role of TSPO2 in the import of ALA into the cells. Thus, ALA-induced PPIX accumulation in erythroid cells involves TSPO2 as a selective translocator through the plasma membrane (Manceau et al. 2020).
Example: TSPO2 of Homo sapiens
Substrates: 5-aminolevulinic acid
Protein: TSPO2 (Q5TGU0) - Translocator protein 2 - Homo sapiens (Human) - 5 TMS - Endoplasmic reticulum membrane / Multi-pass membrane protein

9.A.24.2.1  TspO homologue of 171 aas and 5 TMSs in a 1 + 4 TMS arrangement.
Example: TspO homologue of Maricaulis maris [Proteobacteria]
Substrates: cholesterol, porphyrin
Protein: Q0AKT4 - TspO and MBR like protein - Maricaulis maris (strain MCS10) - 5 TMS

9.A.24.2.2  CrtK protein of 166 aas and 5 TMSs.
Example: CrtK of Oceanicaulis sp. [Proteobacteria]
Protein: A3UHU5 - CrtK protein - Oceanicaulis sp. HTCC2633 - 5 TMS

9.A.24.3.1  Uncharacterized protein of 177 aas and 5 probable TMSs
Example: UP of Mycobacterium vanbaalenii [Actinobacteria]
Protein: A1T964 - Putative uncharacterized protein - Mycobacterium vanbaalenii (strain DSM 7251 / PYR-1) - 4 TMS

9.A.24.3.2  Tryptophan-rich sensory proteinof 160 aas and 5 TMSs
Example: TpsO of Nocardia soli
Protein: WP_084760013.1 - tryptophan-rich sensory protein - Nocardia soli - 5 TMS

9.A.24.4.1  Uncharacterized protein, WcoO of 272 aas and 8 TMSs.
Example: WcoO of Clavibacter michiganensis [Actinobacteria]
Protein: M5B8T3 - Conserved membrane protein - Clavibacter michiganensis subsp. nebraskensis NCPPB 2581 - 8 TMS

9.A.24.4.2  Uncharacterized protein of 258 aas and 7 TMSs
Example: UP of Bacillus selenitireducens [Firmicutes]
Protein: D6XYZ9 - Uncharacterized protein - Bacillus selenitireducens (strain ATCC 700615 / DSM 15326 / MLS10) - 7 TMS

9.A.24.4.3  Uncharacterized protein of 290 aas and 8 TMSs
Example: UP of Coriobacterium glomerans [Actinobacteria]
Protein: F2N733 - Uncharacterized protein - Coriobacterium glomerans (strain ATCC 49209 / DSM 20642 / JCM 10262 / PW2) - 8 TMS

9.A.24.4.4  Uncharacterized protein of 281 aas and 8 TMSs.
Example: UP of Phytophthora infestans (Potato late blight fungus) [Fungi]
Protein: PITG_16353 (D0NU34) - Putative uncharacterized protein - Phytophthora infestans (strain T30-4) (Potato late blight fungus) - 8 TMS

9.A.24.4.5  Uncharacterized protein of 264 aas and 8 TMSs.
Example: UP of Rhizophagus irregularis (Arbuscular mycorrhizal fungus) (Glomus intraradices) [Fungi]
Protein: U9UBG1 - Uncharacterized protein - Rhizophagus irregularis (strain DAOM 181602 / DAOM 197198 / MUCL 43194) (Arbuscular mycorrhizal fungus) - 8 TMS

9.A.24.4.6  Uncharacterized protein of 350 aas and 8 TMSs.
Example: UP of Guillardia theta [Cryptophyta]
Protein: GUITHDRAFT_155474 (L1IGX9) - Uncharacterized protein - Guillardia theta CCMP2712 - 8 TMS

9.A.24.4.7  Uncharacterized protein of 277 aas and 7 TMSs
Example: UP of Microbacterium yannicii
Protein: WP_019182041.1 - hypothetical protein - Microbacterium yannicii - 7 TMS

9.A.24.4.8  Uncharacterized protein of 236 aas and 8 TMSs in a 1 + 1 + 2 + 2 + 2 TMS arrangement.
Example: UP of Paracoccus zeaxanthinifaciens
Protein: WP_022707006.1 - seryl-tRNA synthetase - Paracoccus zeaxanthinifaciens - 8 TMS

9.A.24.4.9  Uncharacterized protein of 250 aas and 8 TMSs.
Example: UP of Henriciella aquimarina
Protein: WP_084398546.1 - hypothetical protein - Henriciella aquimarina - 8 TMS

9.A.24.4.10  Uncharacterized protein of 155 aas and 5 TMSs.
Example: UP of Methanosarcina mazei
Protein: WP_048042733.1 - hypothetical protein - Methanosarcina mazei - 5 TMS